Drug: Lysozyme hydrochloride (JP18)
KEGG drug D03332
Also called: Mucozome (TN)

Efficacy
Anti-inflammatory

Classification
Anatomical Therapeutic Chemical (ATC) classification > D DERMATOLOGICALS > D06 ANTIBIOTICS AND CHEMOTHERAPEUTICS FOR DERMATOLOGICAL USE > D06B CHEMOTHERAPEUTICS FOR TOPICAL USE > D06BB Antivirals > D06BB07 Lysozyme
Anatomical Therapeutic Chemical (ATC) classification > J ANTIINFECTIVES FOR SYSTEMIC USE > J05 ANTIVIRALS FOR SYSTEMIC USE > J05A DIRECT ACTING ANTIVIRALS > J05AX Other antivirals > J05AX02 Lysozyme
Classification of Japanese OTC drugs > Agents for respiratory organs > 26 Antitussives and expectorants
Classification of Japanese OTC drugs > Agents for ophthalmologic use > 62 General eye drops
Classification of Japanese OTC drugs > Agents for otolaryngologic use > 69 Oral medicine for nasal inflammation
Classification of Japanese OTC drugs > Agents for dental and stomatological use > 73 Stomatologic and laryngologic remedies (incl. toche without claims for cough and phlegm)
Classification of Japanese OTC drugs > Agents for dental and stomatological use > 75 Toothache and pyorrhea remedies
Risk category of Japanese OTC drugs > Third-class OTC drugs > Inorganic and organic chemicals > Lysozyme hydrochloride
Drugs listed in the Japanese Pharmacopoeia > Chemicals

Comment
See lysozyme [EC:3.2.1.17]
ATC code: D06BB07 J05AX02
Chemical structure group: DG00409

Cross-references
CAS: 9066-59-5
PubChem: 17397482
NIKKAJI: J209.211E
